L-tryptophan + reduced [NADPH--hemoprotein reductase] + O2 = N-hydroxy-L-tryptophan + oxidized [NADPH--hemoprotein reductase] + H2O + 2 H(+)
Rhea reaction RHEA:25005

Left side:
- L-tryptophan [L-tryptophan zwitterion]: CHEBI:57912; formula C11H12N2O2, charge 0; SMILES [NH3+][C@@H](Cc1c[nH]c2ccccc12)C(=O)[O-]
- reduced [NADPH--hemoprotein reductase]: GENERIC:11964; reactive part FMNH2 (CHEBI:57618)
- O2 [dioxygen]: CHEBI:15379; formula O2, charge 0; SMILES O=O
Right side:
- N-hydroxy-L-tryptophan [N-hydroxy-L-tryptophanate]: CHEBI:58728; formula C11H11N2O3, charge -1; SMILES O=C([O-])[C@H](Cc1c[nH]c2ccccc12)NO
- oxidized [NADPH--hemoprotein reductase]: GENERIC:11965; reactive part FMN (CHEBI:58210)
- H2O [water]: CHEBI:15377; formula H2O, charge 0; SMILES O
- 2 x H(+) [hydron]: CHEBI:15378; formula H, charge 1; SMILES [H+]
Reaction SMILES (left to right): [NH3+][C@@H](CC1=CNC2=C1C=CC=C2)C(=O)[O-].CC1=C(C)C=C2C(=C1)NC1=C(NC(=O)NC1=O)N2C[C@H](O)[C@H](O)[C@H](O)COP(=O)([O-])[O-].O=O>>O=C([O-])[C@H](CC1=CNC2=C1C=CC=C2)NO.CC1=C(C)C=C2C(=C1)/N=C1/C(=O)[N-]C(=O)N=C1N2C[C@H](O)[C@H](O)[C@H](O)COP(=O)([O-])[O-].[H]O[H].[H+].[H+]
Status: approved, chemically balanced.
Cross-references: MetaCyc RXN-12061; KEGG R09583
Comment: RHEA:25005 part of RHEA:33279

Literature: PMID:10922360
